# Boric acid (JP18/NF)
KEGG drug D01089

Properties
* Formula: H3BO3
* Exact mass: 62.0175
* Mol weight: 61.84

Efficacy
* Antiseptic (ophthalmic)

Classification
* Anatomical Therapeutic Chemical (ATC) classification > S SENSORY ORGANS > S02 OTOLOGICALS > S02A ANTIINFECTIVES > S02AA Antiinfectives > S02AA03 Boric acid
* Therapeutic category of drugs in Japan > 1  Agents affecting nervous system and sensory organs > 13  Agents affecting sensory organs > 131  Ophthalmic agents > 1314  Ophthalmic aseptic astringents
* Therapeutic category of drugs in Japan > 1  Agents affecting nervous system and sensory organs > 13  Agents affecting sensory organs > 131  Ophthalmic agents > 1319  Others
* Classification of Japanese OTC drugs > Agents for ophthalmologic use > 67 Eyewash
* Risk category of Japanese OTC drugs > Third-class OTC drugs > Inorganic and organic chemicals > Boric acid
* Drugs listed in the Japanese Pharmacopoeia > Chemicals

Comment
* Same as: C12486
* Therapeutic category: 1314 1319
* ATC code: S02AA03
* Product: D01089<JP>
* Product (mixture): D04113<JP> D07703<JP>

Cross-references
* CAS: 10043-35-3
* PubChem: 7848152
* PDB-CCD: BO3[PDBj]
* NIKKAJI: J43.588K
